Three-Dimensional Culture Systems for Dissecting Notch Signalling in Health and Disease
Three-Dimensional Culture Systems for Dissecting Notch Signalling in Health and Disease. Guya Diletta Marconi, et al. Int J Mol Sci. 2021 Nov;22(22):12473. PMC8618738, F1

Schematic representation of the Notch signalling function. Notch pathway modulation strongly depends on the Notch receptor—DLL/JAG ligand interaction established between neighbouring cells. (a) Lateral induction triggers the expression of the Jag or Dll in the receiving cell. (b) Lateral inhibition reduces the expression of Dll or Jag in the neighbouring cell. (c) Cis-inhibition occurs when receptor and ligand expressed by the same cell, activates the pathway and sequesters active molecules on a single cell surface. Abbreviations: DLL, Delta-like; JAG, Jagged.
